Compound: 4-Nitrosobiphenyl
KEGG compound C20316

Properties:
* Formula: C12H9NO
* Exact mass: 183.0684
* Mol weight: 183.21

Pathways:
* Chemical carcinogenesis - reactive oxygen species (map05208)

Cross-references:
* CAS: 10125-76-5
* PubChem: 163312054
* ChEBI: 138830
